# JAK2

Organism: Mus musculus
Source: iPTMnet
Note: the organism is that of the substrates

Substrates (phosphorylation sites) (6):
- Tec (tec protein tyrosine kinase): Y518 (UniProt); PMID 17947660
- Epor (erythropoietin receptor): Y367 (UniProt); Y425 (UniProt); Y453 (UniProt); Y455 (UniProt); Y467 (UniProt); Y484 (UniProt); Y488 (UniProt); Y503 (UniProt); PMID 8639815, 7889566, 10660611
- Arhgef1 (Rho guanine nucleotide exchange factor 1): Y737 (UniProt); PMID 20098430
- Hltf (helicase-like transcription factor): Y195 (UniProt); PMID 21457752
- Stat1 (signal transducer and activator of transcription 1): Y701 (UniProt); PMID 19088846
- Lepr (leptin receptor): Y1138 (UniProt); Y985 (UniProt); PMID 10799542
